LSC2 (SGD:S000003476)
Organism: Saccharomyces cerevisiae S288C
Type: Gene Ontology causal activity model

Annotated activities:
- LSC2 acts in succinyl-CoA metabolic process [PMID 9874242]
- LSC2 acts in tricarboxylic acid cycle [PMID 9175438]
Other statements:
- LSC2 (contributes to succinate-CoA ligase (ADP-forming) activity) [PMID 9874242]
- LSC2 (located in mitochondrion) [PMID 14576278]
- succinate-CoA ligase (ADP-forming) activity